TRNA-queuosine biosynthesis in Herminiimonas arsenicoxydans

Class: tRNA modification

Member: S-adenosylmethionine:tRNA ribosyltransferase-isomerase, gene queA (HEAR0303), UniProt A4G1Z2, EC 2.4.99.17
  7-aminomethyl-7-carbaguanosine(34) in tRNA + S-adenosyl-L-methionine = epoxyqueuosine(34) in tRNA + adenine + L-methionine + 2 H(+) [RHEA:32155]
  Location: Cytoplasm
  Evidence for the pathway: by sequence model
Member: Queuine tRNA-ribosyltransferase, gene tgt (HEAR0304), UniProt A4G1Z3, EC 2.4.2.29
  7-aminomethyl-7-carbaguanine + guanosine(34) in tRNA = 7-aminomethyl-7-carbaguanosine(34) in tRNA + guanine [RHEA:24104]
  Cofactors: Zn(2+)
  Evidence for the pathway: by sequence model
